Pathway: acetyl-CoA biosynthesis
Organism: Clostridioides difficile (strain 630) (Peptoclostridium difficile)

Class: Metabolic intermediate biosynthesis

Sub-pathway: acetyl-CoA from acetate
Step 1 of 2: Acetate kinase, gene ackA (CD630_11750), UniProt Q18B36, EC 2.7.2.1
  acetate + ATP = acetyl phosphate + ADP [RHEA:11352]
  Cofactors: Mg(2+), Mn(2+)
  Location: Cytoplasm
  Evidence for the pathway: by sequence model
